Relations of Homo sapiens CD200R1 in Comparative Toxicogenomics Database, through Pathway Commons
Pathway Commons computed the links between genes from records about chemicals. Many just mean that two genes share a chemical or a treatment in the cited papers.

CD200R1 is affected by Arsenic [PMID 34952004]; CGP 52608 [PMID 28238834]; S-(1,2-dichlorovinyl)-L-cysteine [PMID 35811015]; benzo[a]pyrene [PMID 22316170, 27901495]; daidzein [PMID 27424125]; daidzein 7-O-beta-D-glucoside [PMID 27424125]; genistein [PMID 27424125]; genistein 7-O-beta-D-glucoside [PMID 27424125]; glycitein [PMID 27424125]; glycitin [PMID 27424125]; nickel atom [PMID 23195993]; sodium arsenite [PMID 34032870].
CD200R1 is in a complex with RORA.